YEATS4 (YEATS domain containing 4)
Signalling relations curated in SPIKE. Organism: Homo sapiens.

Member of: NuA4 (complex); SRCAP-(SWR-C) (complex)
Interacts with: MRGBP (Y2H) [PMID 17145710]; VPS72 (Y2H) [PMID 17145710]; TACC1 (Y2H) [PMID 11903063, 17145710]; ACTL6A (Y2H) [PMID 17145710]; RUVBL2 (Y2H) [PMID 17145710]; ZNHIT1 (Y2H) [PMID 17145710]; RUVBL1 (Y2H) [PMID 17145710]